Pathway figure: Soluble Urokinase Plasminogen Activator Receptor (suPAR) as a Biomarker of Systemic Chronic Inflammation
Paper: Soluble Urokinase Plasminogen Activator Receptor (suPAR) as a Biomarker of Systemic Chronic Inflammation. Line Jee Hartmann Rasmussen, et al. Front Immunol. 2021;12:780641. PMC8674945, F1
Text mining of the figure suggests these Homo sapiens genes: PLG, HNRNPC, C3, CRP, SRC, VTN, LRP1
Text mining of the figure suggests these Mus musculus genes: Plg, Hnrnpc, C3, Crp, Src, ras, Vtn, Lrp1

Caption: Inflammatory functions of uPAR and suPAR. Upon an inflammatory stimulus, e.g., stimulation of toll-like receptors (TLRs) or cytokine receptors, the expression of urokinase plasminogen activator receptor (uPAR) in immunologically active cells is increased via activation of transcription factors, such as nuclear factor kappa-light-chain-enhancer of activated B cells (NF-κB) and activator protein 1 (AP1), which bind to the promoter region of the PLAUR gene. The uPAR mRNA is either degraded (by p53) or stabilized for translation (by HuR or hnRNPC), after which uPAR is expressed at the cell surface, bound to the membrane via a glycosyl phosphatidylinositol (GPI) anchor. At the cell surface, uPAR can become cleaved by various proteases or its own ligand urokinase plasminogen activator (uPA), thus generating suPAR, which plays a role in inflammation by impairing neutrophil efferocytosis and stimulating angiogenesis and chemotaxis. Active uPA cleaves plasminogen to plasmin, which in turn cleaves and activates uPA. Plasmin activates matrix metalloproteases (MMPs), cleaves extracellular matrix (ECM) components, degrades fibrin, and activates the classical complement pathway, thereby promoting migration and invasion of cells, fibrinolysis, vasodilation, opsonization, and phagocytosis of foreign pathogens. Co-localization of uPAR with the proteins cytokeratin-1 (CK1) and globular C1q receptor (gC1qR) on the surface of endothelial cells also promotes vasodilation through release of bradykinin via activation of kallikrein. In a complex with β2 integrin and gC1qR, uPAR also induces release of cytokines (IL-1β, IL-6, TNFα) and chemokines (IL-8, MCP-1), upon stimulation by cleaved high molecular weight kininogen (HKa). Cytokines stimulate the production of C-reactive protein (CRP) from the liver, and CRP itself functions as an opsonin and also activates the classical complement pathway. Furthermore, uPAR interacts with vitronectin, fibrinogen, and integrins, mainly αMβ2 integrin (Mac-1) but also β1 and β3 integrin complexes, activating intracellular signaling pathways that facilitate cell adhesion, migration, invasion, proliferation, and survival by affecting F-actin assembly and gene transcription. The activity of uPA and plasmin is inhibited by plasminogen activator inhibitor (PAI)-1, PAI-2, and α2-antiplasmin. Binding of PAI-1 and low-density lipoprotein receptor-related protein 1 (LRP1) mediates endocytosis of uPAR-uPA-PAI-1 complexes, followed by lysosomal degradation of uPA and PAI-1 and recycling of uPAR back to the membrane. In endothelial cells, co-localization of uPAR with CK1 and gC1qR activates kallikrein and promotes the release of the vasodilator bradykinin. hnRNPC, heterogeneous nuclear ribonucleoprotein C; HuR, Hu antigen R; IL, interleukin; MCP-1, monocyte chemoattractant protein-1; TNFα, tumor necrosis factor α. Adapted from Rasmussen, LJH (2018) () with permission.
